Isopentenyl diphosphate biosynthesis via DXP pathway in Ralstonia pickettii (strain 12J)

Class: Isoprenoid biosynthesis

Sub-pathway: isopentenyl diphosphate from 1-deoxy-D-xylulose 5-phosphate
Step 1 of 6: 1-deoxy-D-xylulose 5-phosphate reductoisomerase, gene dxr (Rpic_1284), UniProt B2UB12, EC 1.1.1.267
  1-deoxy-D-xylulose 5-phosphate + NADPH + H(+) => 2-C-methyl-D-erythritol 4-phosphate + NADP(+) [RHEA:13717]
  Cofactors: Mg(2+), Mn(2+)
  Evidence for the pathway: by sequence model
Step 3 of 6: 4-diphosphocytidyl-2-C-methyl-D-erythritol kinase, gene ispE (Rpic_0251), UniProt B2UER7, EC 2.7.1.148
  4-CDP-2-C-methyl-D-erythritol + ATP = 4-CDP-2-C-methyl-D-erythritol 2-phosphate + ADP + H(+) [RHEA:18437]
  Evidence for the pathway: by sequence model
Step 4 of 6: 2-C-methyl-D-erythritol 2,4-cyclodiphosphate synthase, gene ispF (Rpic_1902), UniProt B2UFT6, EC 4.6.1.12
  4-CDP-2-C-methyl-D-erythritol 2-phosphate = 2-C-methyl-D-erythritol 2,4-cyclic diphosphate + CMP [RHEA:23864]
  Cofactors: a divalent metal cation
  Function: Involved in the biosynthesis of isopentenyl diphosphate (IPP) and dimethylallyl diphosphate (DMAPP), two major building blocks of isoprenoid compounds. Catalyzes the conversion of 4-diphosphocytidyl-2-C-methyl-D-erythritol 2-phosphate (CDP-ME2P) to 2-C-methyl-D-erythritol 2,4-cyclodiphosphate (ME-CPP) with a corresponding release of cytidine 5-monophosphate (CMP).
  Evidence for the pathway: by sequence model
Step 5 of 6: 4-hydroxy-3-methylbut-2-en-1-yl diphosphate synthase (flavodoxin), gene ispG (Rpic_1059), UniProt B2U9U9, EC 1.17.7.3
  (2E)-4-hydroxy-3-methylbut-2-enyl diphosphate + oxidized [flavodoxin] + H2O + 2 H(+) = 2-C-methyl-D-erythritol 2,4-cyclic diphosphate + reduced [flavodoxin] [RHEA:43604]
  Cofactors: [4Fe-4S] cluster
  Evidence for the pathway: by sequence model
